Equation: spermine + O2 + H2O = N-(3-aminopropyl)-4-aminobutanal + propane-1,3-diamine + H2O2
Left side:
- spermine [spermine(4+)]: CHEBI:45725; formula C10H30N4, charge 4; SMILES [NH3+]CCC[NH2+]CCCC[NH2+]CCC[NH3+]
- O2 [dioxygen]: CHEBI:15379; formula O2, charge 0; SMILES O=O
- H2O [water]: CHEBI:15377; formula H2O, charge 0; SMILES O
Right side:
- N-(3-aminopropyl)-4-aminobutanal [N-(3-ammoniopropyl)-4-ammoniobutanal]: CHEBI:58869; formula C7H18N2O, charge 2; SMILES [NH3+]CCC[NH2+]CCCC=O
- propane-1,3-diamine [trimethylenediaminium]: CHEBI:57484; formula C3H12N2, charge 2; SMILES [NH3+]CCC[NH3+]
- H2O2 [hydrogen peroxide]: CHEBI:16240; formula H2O2, charge 0; SMILES OO
Reaction SMILES (left to right): [NH3+]CCC[NH2+]CCCC[NH2+]CCC[NH3+].O=O.[H]O[H]>>[H]C(=O)CCC[NH2+]CCC[NH3+].[NH3+]CCC[NH3+].[H]OO[H]
Status: approved, chemically balanced.

Enzymes curated in Swiss-Prot (1 proteins, 1 organisms):
- Zea mays (Maize): MPAO1 (O64411; experimental)

Literature: PMID:11258887, PMID:16406305, PMID:11164591

Enzyme classification: EC 1.5.3.14, polyamine oxidase (propane-1,3-diamine-forming)
Gene Ontology function: GO:0052900 polyamine oxidase (propane-1,3-diamine-forming) activity
Cross-references: MetaCyc RXN-6421
Comment: Reference: Federico, R., Ercolini, L., Laurenzi, M. and Angelini, R. Oxidation of acetylpolyamines by maize polyamine oxidase. Phytochemistry 43 (1996)339-341
Rhea entry RHEA:25824.
